L-methionine biosynthesis via de novo pathway in Haemophilus influenzae (strain PittGG)

Class: Amino-acid biosynthesis

Sub-pathway: L-methionine from L-homocysteine (MetE route)
Step 1 of 1: 5-methyltetrahydropteroyltriglutamate--homocysteine methyltransferase, gene metE (CGSHiGG_02260), UniProt A5UFD9, EC 2.1.1.14
  5-methyltetrahydropteroyltri-L-glutamate + L-homocysteine = tetrahydropteroyltri-L-glutamate + L-methionine [RHEA:21196]
  Cofactors: Zn(2+)
  Evidence for the pathway: by sequence model
